SR 144528
Canis lupus familiaris, Comparative Toxicogenomics Database, MeSH C110630

Interactions in context:
- SR 144528 binds to and results in decreased activity of CNR2 protein (PMID 21871882)
